# LHCGR
Type: protein
Organism: Homo sapiens
Identifier: P22888
Protein name: Lutropin-choriogonadotropic hormone receptor

Curated causal relations that act on it:
- CGB Family (protein family: CGB3, CGB7) up-regulates LHCGR by binding.
  Evidence (PMID 10446903; Homo sapiens): The ?-Subunit of human choriogonadotropin interacts with the exodomain of the luteinizing hormone/choriogonadotropin receptor
- LHB (Lutropin subunit beta) up-regulates LHCGR by binding.
  Evidence (PMID 10446903; Homo sapiens): Hcg is a heterodimeric glycoprotein hormone, consisting of a common? -subunit and a hormone-specific ?-Subunit (2). It binds to the lh receptor (lhr).
- Goserelin (chemical) up-regulates the activity of LHCGR by chemical activation.
  Evidence (PMID 11900209; Homo sapiens, prostate cancer cell line): LHRH analogues, such as goserelin, reduce circulating concentrations of oestrogen in premenopausal women via an inhibitory effect on the hypothalamic–pituitary–ovarian axis. At the cellular level, LHRH analogues bind to LHRH receptors on pituitary gland cells, an action which causes an initial surge in the secretion of luteinizing hormone (LH). Once bound to ligand, these LHRH receptors form clusters, which are then sequestered within the cell, thereby reducing the number of unoccupied LHRH receptors.
- NR2C2 (Nuclear receptor subfamily 2 group C member 2) increases the expression of LHCGR by transcriptional regulation.
  Evidence (PMID 10644740; Chlorocebus aethiops, CV-1 cell): Functional analysis showed that EAR2 and EAR3/COUP-TFI repressed the hLHR promoter activity, whereas TR4 activated hLHR gene transcription.
- NR2F1 (COUP transcription factor 1) represses the expression of LHCGR by transcriptional regulation.
  Evidence (PMID 10644740; Chlorocebus aethiops): Functional analysis showed that EAR2 and EAR3/COUP-TFI repressed the hLHR promoter activity, whereas TR4 activated hLHR gene transcription.
- NR2F6 (Nuclear receptor subfamily 2 group F member 6) represses the expression of LHCGR by transcriptional regulation.
  Evidence (PMID 10644740; Chlorocebus aethiops, CV-1 cell): Functional analysis showed that EAR2 and EAR3/COUP-TFI repressed the hLHR promoter activity, whereas TR4 activated hLHR gene transcription.